MNXR148634: reaction in the MetaNetX namespace

Reaction: 3-(4-oxo-4,5-dihydro-1H-imidazol-5-yl)propanoic acid (MNXM1372141) + H2O (WATER) = formate (MNXM39) + 4-oxoglutaramate (MNXM4374) + NH4(+) (MNXM729302)
Not balanced or not checked.
Compounds:
- 3-(4-oxo-4,5-dihydro-1H-imidazol-5-yl)propanoic acid (MNXM1372141; chebi:27384), C6H8N2O3, charge 0, SMILES O=C(O)CCC1NC=NC1=O
- H2O (WATER; mnx:WATER), H2O, charge 0, SMILES [H]O[H]
- formate (MNXM39; chebi:15740), CHO2, charge -1, SMILES [H]C(=O)[O-]
- 4-oxoglutaramate (MNXM4374; chebi:27467), C5H6NO4, charge -1, SMILES NC(=O)C(=O)CCC(=O)[O-]
- NH4(+) (MNXM729302; chebi:28938), H4N, charge 1, SMILES [H][N+]([H])([H])[H]

The same reaction in each source database:
- KEGG R04283: 4-Imidazolone-5-propanoate + H2O <=> 4-Oxoglutaramate + Formate + Ammonia
- ModelSEED rxn39455: H2O + 4-Imidazolone-5-propanoate = NH3 + Formate + 4-Oxoglutaramate
